MNXR195651: protocatechuate:oxygen 4,5-oxidoreductase (decyclizing)

Reaction: 3,4-dihydroxybenzoate + O2 = 4-carboxy-2-hydroxy-cis,cis-muconate 6-semialdehyde + H(+)
Mass and charge balanced.
EC numbers: 1.13.11.8 (protocatechuate 4,5-dioxygenase)

The same reaction in each source database:
- KEGG R01632 (protocatechuate:oxygen 4,5-oxidoreductase (decyclizing)): 3,4-Dihydroxybenzoate + Oxygen <=> 4-Carboxy-2-hydroxymuconate semialdehyde
- MetaCyc PROTOCATECHUATE-45-DIOXYGENASE-RXN: dioxygen + protocatechuate => H+ + 4-carboxy-2-hydroxymuconate-6-semialdehyde
- Rhea 24044: 3,4-dihydroxybenzoate + O2 = 4-carboxy-2-hydroxy-cis,cis-muconate 6-semialdehyde + H(+)
